# RAB6A-GEF complex partner protein 1
KEGG ortholog K20476
Symbol: RIC1

## Diseases
  CATIFA syndrome (H02478)

## Functional classification
  KEGG Orthology (KO) > Brite Hierarchies > Protein families: genetic information processing > Membrane trafficking
  Membrane trafficking > Endoplasmic reticulum (ER) - Golgi transport > Retrieval pathways > Rab associated proteins

## Genes in model organisms
  Homo sapiens (human): RIC1
  Mus musculus (house mouse): Ric1
  Drosophila melanogaster (fruit fly): Rich
  Caenorhabditis elegans (nematode): R06F6.8
  Saccharomyces cerevisiae (budding yeast): RIC1
  Arabidopsis thaliana (thale cress): Quinoprotein amine dehydrogenase
  Rattus norvegicus (rat): Ric1
  Danio rerio (zebrafish): ric1
  Schizosaccharomyces pombe (fission yeast): ric1
  Oryza sativa japonica (Japanese rice): 9267267

## Cross-references
  GO: 0005085

## References
  Akiyama M et al. Molecular cloning and functional analysis of a novel Cx43 partner protein CIP150. Biochem Biophys Res Commun 335:1264-71 (2005) doi:10.1016/j.bbrc.2005.08.019
